Dynamin 2 Regulates Mitochondrial Mitotic Fission in Pulmonary Hypertension
Dynamin 2 Regulates Mitochondrial Mitotic Fission in Pulmonary Hypertension. Asish Dasgupta, et al. Circ Res. 2026 Apr 28;138(11). PMC13189384, F8

Representation of the proposed miR-124-3p (microRNA-124-3p)-STAT3 (signal transducer and activator of transcription 3)-DNM2 (dynamin 2)-DRP1 (dynamin-related protein 1)-RGCC (regulator of cell cycle) pathway in the cells in the cardiopulmonary system in pulmonary arterial hypertension (PAH). Decreased expression of miR-124-3p and increased expression of STAT3 in patients with PAH lead to increased expression of DNM2, which, in turn, increases mitotic fission and promotes cell proliferation via a mechanism that is dependent on activation of Akt (protein kinase B) and RGCC

Automatic matches of the figure's words to Homo sapiens gene names (unchecked): DNM2, PAH, RGCC, CDK4
